Category: receptor
Organism: Homo sapiens
Source: CellPhoneDB, receptor class

Members (465):
1. ACVR1, ACVR1B, ACVR1C, ACVR2A, ACVR2B, ADCYAP1R1, ADGRA2, ADGRB1, ADGRB2, ADGRB3, ADGRE2, ADGRE5, ADGRG1, ADGRG6, ADGRL1, ADGRL2, ADGRL3, ADIPOR1, ADIPOR2, ADORA1, ADORA2A, ADORA2B, ADORA3, ADRA1A, ADRA1B, ADRA1D, ADRA2A, ADRA2B, ADRA2C, ADRB1, ADRB2, ADRB3, AGTR1, AGTR2, ALK, AMHR2, APLNR, APOBR, AR, ATP6AP2, AVPR1A, AVPR1B, AVPR2, AXL, BDKRB1, BDKRB2, BMPR1A, BTLA, C3AR1, C5AR1
2. C5AR2, CALCR, CALCRL, CCKAR, CCKBR, CD160, CD2, CD200R1, CD209, CD22, CD226, CD244, CD274, CD36, CD38, CD46, CD47, CD55, CD80, CD86, CD8A, CD8B, CD93, CD96, CELSR3, CHRM1, CHRM2, CHRM3, CHRM4, CHRM5, CHRNA1, CHRNA2, CHRNA3, CHRNA4, CHRNA5, CHRNA6, CHRNA7, CHRNB1, CHRNB2, CHRNB3, CHRNB4, CHRND, CHRNE, CHRNG, CLEC2A, CLEC2B, CLEC2D, CLEC4M, CMKLR2, CNR1
3. CNR2, CNTFR, CR2, CRHR2, CRLF2, CSF1R, CUBN, CYSLTR1, CYSLTR2, DAG1, DCC, DPP4, DRD1, DRD2, DRD3, DRD4, DRD5, EDNRA, EDNRB, EFNB2, EFNB3, EPHA1, EPHA2, EPHA3, EPHA4, EPHA5, EPHA7, EPHA8, EPHB1, EPHB2, EPHB3, EPHB4, EPHB6, ERBB3, ERBB4, ESR1, ESR2, F11R, F2R, F2RL2, F2RL3, FCER2, FCGRT, FGFR1, FGFR2, FGFR3, FGFR4, FLT1, FLT4, FPR1
4. FPR2, FPR3, FSHR, FZD1, FZD10, FZD2, FZD3, FZD4, FZD5, FZD6, FZD7, FZD8, FZD9, GABBR1, GABBR2, GABRA1, GABRA2, GABRA3, GABRA4, GABRA5, GABRA6, GABRB2, GABRB3, GABRD, GABRE, GABRG2, GABRQ, GALR1, GALR2, GALR3, GCGR, GFRA1, GFRA2, GFRA3, GFRA4, GHRHR, GHSR, GIPR, GLP1R, GLP2R, GLRA1, GLRA2, GLRB, GNRHR, GNRHR2, GPER1, GPR143, GPR15, GPR151, GPR17
5. GPR37, GPR37L1, GPR39, GPR55, GPR75, GRIA1, GRIA2, GRIA3, GRIA4, GRID2, GRIK1, GRIK2, GRIK3, GRIK4, GRIK5, GRIN1, GRIN2A, GRIN2B, GRIN2C, GRIN2D, GRM1, GRM2, GRM3, GRM4, GRM5, GRM6, GRM7, GRM8, GRPR, HAVCR2, HBEGF, HCRTR1, HCRTR2, HLA-G, HRH1, HRH2, HRH3, HRH4, HTR1A, HTR1B, HTR1D, HTR1E, HTR1F, HTR2A, HTR2B, HTR2C, HTR3A, HTR3B, HTR3C, HTR3D
6. HTR3E, HTR4, HTR5A, HTR6, HTR7, ICAM1, ICOS, IGF1R, IGF2R, IGFLR1, INSR, ITGA1, ITGA10, ITGA11, ITGA2, ITGA2B, ITGA3, ITGA4, ITGA5, ITGA6, ITGA7, ITGA8, ITGA9, ITGAD, ITGAE, ITGAL, ITGAM, ITGAV, ITGAX, ITGB1, ITGB2, ITGB3, ITGB4, ITGB5, ITGB6, ITGB7, ITGB8, JAML, KDR, KIR2DL5A, KISS1R, KIT, LAIR1, LGR4, LGR5, LGR6, LHCGR, LILRA4, LPAR1, LPAR2
7. LPAR3, LRP4, LRP5, LRP6, LRP8, LTB4R, LTB4R2, MC1R, MC2R, MC3R, MC4R, MC5R, MCHR1, MCHR2, MERTK, MET, MLNR, MRC1, MST1R, MTNR1A, MTNR1B, MUSK, NCAM1, NCR3, NECTIN1, NECTIN2, NECTIN4, NMBR, NMUR1, NMUR2, NOTCH1, NOTCH2, NOTCH3, NOTCH4, NPBWR1, NPBWR2, NPFFR1, NPFFR2, NPR1, NPSR1, NPY1R, NPY2R, NPY4R, NPY5R, NR1H2, NR1H3, NR1H4, NR1I2, NR3C1, NR3C2
8. NRG1, NRP1, NRP2, NTRK1, NTRK2, NTRK3, NTSR1, NTSR2, OLR1, OPRD1, OPRK1, OPRL1, OPRM1, OXER1, OXTR, PDCD1, PDCD1LG2, PDGFRB, PIGR, PILRA, PLAUR, PLXNA3, PLXNA4, PLXNB1, PLXNB2, PLXNB3, PLXNC1, PLXND1, PPARA, PPARG, PRLHR, PROCR, PROKR1, PROKR2, PTGDR, PTGDR2, PTGER1, PTGER2, PTGER3, PTGER4, PTGFR, PTGIR, PTH1R, PTH2R, PTPRD, PTPRF, PTPRS, PVR, QRFPR, RAMP1
9. RAMP2, RAMP3, ROBO1, ROBO2, ROBO3, ROR1, ROR2, RORA, RORB, RORC, RTN4R, RXFP1, RXFP2, RXFP3, RXFP4, RYK, S1PR2, SCARA5, SCTR, SELPLG, SEMA4C, SEMA4D, SIRPA, SIRPB1, SLC1A5, SLC22A17, SORL1, SORT1, SSTR1, SSTR2, SSTR3, SSTR4, SSTR5, STRA6, SUSD2, TAAR1, TACR1, TACR2, TACR3, TBXA2R, TEK, TFR2, TFRC, TGFBR3, THBD, THRA, TLR8, TMEM219, TNFSF11, TREM2
10. TREML2, TRHR, TSHR, TYRO3, ULBP1, UNC5A, UNC5B, UNC5C, UNC5D, UTS2R, VDR, VIPR1, VIPR2, VLDLR, VSIR